# Neddylin ligase (FBXO11, SKP1, CUL1, RBX1)

Organism: Homo sapiens
Source: CORUM
Cell line: HEK 293 cells
Purification: anti tag coimmunoprecipitation
Reference: PMID 17098746

FBXO11 promotes the neddylation of p53 and inhibits its transcriptional activity.

Subunits (4):
- CUL1 (cullin 1): Cullin-1
- FBXO11 (F-box protein 11): F-box only protein 11
- RBX1 (ring-box 1): E3 ubiquitin-protein ligase RBX1
- SKP1 (S-phase kinase associated protein 1): S-phase kinase-associated protein 1

Functions: protein deneddylation; nucleus; protein sumoylation; protein desumoylation; protein modification process; protein neddylation; regulation of DNA-binding transcription factor activity
